MNXR202637: reaction in the MetaNetX namespace

Reaction: L-aspartate (MNXM1364497) + 5-(3,3-dimethylguanidino)-2-oxopentanoate (MNXM814631) = N(omega),N(omega)-dimethyl-L-arginine (MNXM4046) + oxaloacetate (MNXM46)
Mass and charge balanced.
Compounds:
- L-aspartate (MNXM1364497; chebi:29991), C4H6NO4, charge -1, SMILES [NH3+][C@@H](CC(=O)[O-])C(=O)[O-]
- 5-(3,3-dimethylguanidino)-2-oxopentanoate (MNXM814631; chebi:197301), C8H15N3O3, charge 0, SMILES CN(C)C(=[NH2+])NCCCC(=O)C(=O)[O-]
- N(omega),N(omega)-dimethyl-L-arginine (MNXM4046; chebi:58326), C8H19N4O2, charge 1, SMILES CN(C)C(=[NH2+])NCCC[C@H]([NH3+])C(=O)[O-]
- oxaloacetate (MNXM46; chebi:16452), C4H2O5, charge -2, SMILES O=C([O-])CC(=O)C(=O)[O-]

The same reaction in each source database:
- Rhea 77343: N(omega),N(omega)-dimethyl-L-arginine + oxaloacetate = 5-(3,3-dimethylguanidino)-2-oxopentanoate + L-aspartate
